Organism: Bos taurus
Type: enzyme
General function: Involved in nucleic acid binding

Associated metabolites
trans-Aconitic acid

Protein: PPIL4 protein (gene PPIL4, UniProt A6QP53, BMDBP01795)